Regulon: Irr regulon
Organism: Magnetospirillum magnetotacticum MS-1
Source: RegPrecise 3
Regulator type: Transcription factor
Regulation mode: repressor
Size: 4 genes in 4 operons
Method: comparative genomics reconstruction; positions are relative to the first gene's start codon
Biological process: Iron homeostasis
Effector: Heme
Regulator family: FUR
Regulator locus tag: Magn03009205, Magn03006791
Regulog: Irr - Rhodospirillales

Regulated operons:
Operon fhuA
  Site: AAATAAGAATAATTCTATACA at -180 (score 4.9)
  fhuA (Magn03006487): Ferrichrome-iron outer membrane receptor
Operon bfr
  Site: AGTTTGGGATCATTCCAAACT at -156 (score 5.6)
  bfr (Magn03005274): Bacterioferritin (cytochrome b1)
Operon sufS2
  Sites: CTCTTAGAATAATTCTAGACG at -205 (score 5); CGATTAGAACTATTCTAAACT at -186 (score 6.1)
  sufS2 (Magn03001119): Cysteine desulfurase (EC 2.8.1.7)
Operon irr
  Site: TTTTTCGAACGACTCCATGTT at -61 (score 4.1)
  irr (Magn03009205): Iron-responsive regulator Irr
